MNXR118748: tRNA(Phe) [7-(3-amino-3-carboxypropyl)wyosine(37)-O]-methyltransferase

Reaction: S-adenosyl-L-homocysteine (MNXM1102167) + 7-[(3S)-4-methoxy-(3-amino-3-carboxypropyl)]-wyosine37 in tRNAPhe (MNXM728633) = S-adenosyl-L-methionine (MNXM1363767) + 7-[(3S)-(3-amino-3-carboxypropyl)]-wyosine37 in tRNAPhe (MNXM147390)
Mass and charge balanced.
Compounds:
- S-adenosyl-L-homocysteine (MNXM1102167; chebi:57856), C14H20N6O5S, charge 0, SMILES NC1=NC=NC2=C1N=CN2[C@@H]1O[C@H](CSCC[C@H]([NH3+])C(=O)[O-])[C@@H](O)[C@H]1O
- 7-[(3S)-4-methoxy-(3-amino-3-carboxypropyl)]-wyosine37 in tRNAPhe (MNXM728633; metacycM:yW-58), C19H25N6O13P2*2, charge -1, SMILES [*]OP(=O)([O-])OC[C@H]1O[C@@H](N2C=NC3=C2N(C)C2=NC(C)=C(CC[C@H]([NH3+])C(=O)OC)N2C3=O)[C@H](O)[C@@H]1OP(=O)([O-])O[*]
- S-adenosyl-L-methionine (MNXM1363767; chebi:59789), C15H23N6O5S, charge 1, SMILES C[S+](CC[C@H]([NH3+])C(=O)[O-])C[C@H]1O[C@@H](N2C=NC3=C2N=CN=C3N)[C@H](O)[C@@H]1O
- 7-[(3S)-(3-amino-3-carboxypropyl)]-wyosine37 in tRNAPhe (MNXM147390; metacycM:yW-72), C18H22N6O13P2*2, charge -2, SMILES [*]OP(=O)([O-])OC[C@H]1O[C@@H](N2C=NC3=C2N(C)C2=NC(C)=C(CC[C@H]([NH3+])C(=O)[O-])N2C3=O)[C@H](O)[C@@H]1OP(=O)([O-])O[*]
EC numbers: 2.1.1.290 (tRNA(Phe) [7-(3-amino-3-carboxypropyl)wyosine(37)-O]-methyltransferase)

The same reaction in each source database:
- MetaCyc RXN-14528: S-adenosyl-L-methionine + 7-[(3S)-(3-amino-3-carboxypropyl)]-wyosine37 in tRNAPhe => 7-[(3S)-4-methoxy-(3-amino-3-carboxypropyl)]-wyosine37 in tRNAPhe + S-adenosyl-L-homocysteine
- ModelSEED rxn43348: S-Adenosyl-L-methionine + yW-72 = S-Adenosyl-homocysteine + yW-58
